Pathway: pyridoxal 5'-phosphate biosynthesis
Organism: Natronomonas pharaonis (strain ATCC 35678 / DSM 2160 / CIP 103997 / JCM 8858 / NBRC 14720 / NCIMB 2260 / Gabara) (Halobacterium pharaonis)

Class: Cofactor biosynthesis

Member: Pyridoxal 5'-phosphate synthase subunit PdxS, gene pdxS (NP_4528A), UniProt Q3INE8, EC 4.3.3.6
  aldehydo-D-ribose 5-phosphate + D-glyceraldehyde 3-phosphate + L-glutamine = pyridoxal 5'-phosphate + L-glutamate + phosphate + 3 H2O + H(+) [RHEA:31507]
  Function: Catalyzes the formation of pyridoxal 5'-phosphate from ribose 5-phosphate (RBP), glyceraldehyde 3-phosphate (G3P) and ammonia. The ammonia is provided by the PdxT subunit. Can also use ribulose 5-phosphate and dihydroxyacetone phosphate as substrates, resulting from enzyme-catalyzed isomerization of RBP and G3P, respectively.
  Evidence for the pathway: by sequence model
Member: Pyridoxal 5'-phosphate synthase subunit PdxT, gene pdxT (NP_0464A), UniProt Q3IU60, EC 4.3.3.6, 3.5.1.2
  aldehydo-D-ribose 5-phosphate + D-glyceraldehyde 3-phosphate + L-glutamine = pyridoxal 5'-phosphate + L-glutamate + phosphate + 3 H2O + H(+) [RHEA:31507]
  L-glutamine + H2O = L-glutamate + NH4(+) [RHEA:15889]
  Function: Catalyzes the hydrolysis of glutamine to glutamate and ammonia as part of the biosynthesis of pyridoxal 5'-phosphate. The resulting ammonia molecule is channeled to the active site of PdxS.
  Evidence for the pathway: by sequence model
